A drug

Efficacy:
- Antineoplastic, Immunostimulant

This drug is Biropepimut-S (USAN).
KEGG drug D11168

Comment:
- Treatment of head and neck squamous cell carcinoma and multiple myeloma

Cross-references:
- CAS: 911338-45-9
- PubChem: 376219092
- » Japanese version   » Back
